# Argininosuccinate lyase (gene ARGH, UniProt Q4JVZ7, HMDBP12505); also called ASAL, Arginosuccinase

Organism: Corynebacterium jeikeium K411
EC: 4.3.2.1
Domains: Lyase_1 (PF00206), ASL_C2 (PF14698)

## Reactions
reaction R01086 (experimental data)

## Associated metabolites
Carbamoyl

## Pathways
Alanine, aspartate and glutamate metabolism (map00250); Arginine biosynthesis (map00220); Biosynthesis of amino acids (map01230); Biosynthesis of secondary metabolites (map01110); L-arginine biosynthesis

## Gene Ontology
Biological process: arginine biosynthetic process via ornithine
Cellular component: cytoplasm
Molecular function: argininosuccinate lyase activity

## References
PMID 15968079